Organisms with evidence: Glycine max, Vigna radiata
Source: PlantCyc 17.0

Steps:
1. phytate + H2O => D-myo-inositol (1,2,3,4,5)-pentakisphosphate + phosphate (EC 3.1.3.62)
   enzyme: 6-phytase [Vigna radiata], gene not recorded; activated by sn-glycero-3-phosphocholine; inhibited by sn-glycero-3-phosphocholine (competitive). Note: This enzyme isolated from germinated Phaseolus aureus (Mung bean) cotyledons (but inactive in ungerminated seeds) has myo-inositol hexakisphosphate phosphohydrolase (phytase) activity. The purified enzyme was shown to dephosphorylate phytate by liberating the phosphate at position D-6 first, followed by those at position D-5 then D-4 or D-1 and, finally, D-3. The phosphate at position D-2 is stable showing that this enzyme does not lead to the degradation phytate all the way to myo-inositol but stops at Ins(2)P1 instead. The enzyme has a pH optimum of 7.5 with phytate. Sn-3-glycerophosphocholine was shown to have aregulatory role on the enzyme activity; it is promotive below 30 μM and inhibitory at higher concentrations (competitive inhibition with a Ki of 60 μM.
2. D-myo-inositol (1,2,3,4,5)-pentakisphosphate + H2O => D-myo-inositol (1,2,3,4) tetrakisphosphate + phosphate (EC 3.1.3.62)
   enzyme: phytase [Vigna radiata], gene not recorded. Note: This enzyme isolated from germinated Phaseolus aureus (Mung bean) cotyledons (but inactive in ungerminated seeds) has myo-inositol hexakisphosphate phosphohydrolase (phytase) activity. The purified enzyme was shown to dephosphorylate phytate by liberating the phosphate at position D-6 first, followed by those at position D-5 then D-4 or D-1 and, finally, D-3. The phosphate at position D-2 is stable showing that this enzyme does not lead to the degradation phytate all the way to myo-inositol but stops at Ins(2)P1 instead. The enzyme has a pH optimum of 7.5 with phytate. Sn-3-glycerophosphocholine was shown to have aregulatory role on the enzyme activity; it is promotive below 30 μM and inhibitory at higher concentrations (competitive inhibition with a Ki of 60 μM.
3. D-myo-inositol (1,2,3,4) tetrakisphosphate + H2O => D-myo-inositol (2,3,4) trisphosphate + phosphate (EC 3.1.3.62)
   enzyme: phytase [Vigna radiata], gene not recorded. Note: This enzyme isolated from germinated Phaseolus aureus (Mung bean) cotyledons (but inactive in ungerminated seeds) has myo-inositol hexakisphosphate phosphohydrolase (phytase) activity. The purified enzyme was shown to dephosphorylate phytate by liberating the phosphate at position D-6 first, followed by those at position D-5 then D-4 or D-1 and, finally, D-3. The phosphate at position D-2 is stable showing that this enzyme does not lead to the degradation phytate all the way to myo-inositol but stops at Ins(2)P1 instead. The enzyme has a pH optimum of 7.5 with phytate. Sn-3-glycerophosphocholine was shown to have aregulatory role on the enzyme activity; it is promotive below 30 μM and inhibitory at higher concentrations (competitive inhibition with a Ki of 60 μM.
4. D-myo-inositol (2,3,4) trisphosphate + H2O => D-myo-inositol (2,4) bisphosphate + phosphate (EC 3.1.3.62)
   enzyme: phytase [Vigna radiata], gene not recorded. Note: This enzyme isolated from germinated Phaseolus aureus (Mung bean) cotyledons (but inactive in ungerminated seeds) has myo-inositol hexakisphosphate phosphohydrolase (phytase) activity. The purified enzyme was shown to dephosphorylate phytate by liberating the phosphate at position D-6 first, followed by those at position D-5 then D-4 or D-1 and, finally, D-3. The phosphate at position D-2 is stable showing that this enzyme does not lead to the degradation phytate all the way to myo-inositol but stops at Ins(2)P1 instead. The enzyme has a pH optimum of 7.5 with phytate. Sn-3-glycerophosphocholine was shown to have aregulatory role on the enzyme activity; it is promotive below 30 μM and inhibitory at higher concentrations (competitive inhibition with a Ki of 60 μM.
5. D-myo-inositol (2,4) bisphosphate + H2O => 1D-myo-inositol 2-phosphate + phosphate (EC 3.1.3.62)
   enzyme: phytase [Vigna radiata], gene not recorded. Note: This enzyme isolated from germinated Phaseolus aureus (Mung bean) cotyledons (but inactive in ungerminated seeds) has myo-inositol hexakisphosphate phosphohydrolase (phytase) activity. The purified enzyme was shown to dephosphorylate phytate by liberating the phosphate at position D-6 first, followed by those at position D-5 then D-4 or D-1 and, finally, D-3. The phosphate at position D-2 is stable showing that this enzyme does not lead to the degradation phytate all the way to myo-inositol but stops at Ins(2)P1 instead. The enzyme has a pH optimum of 7.5 with phytate. Sn-3-glycerophosphocholine was shown to have aregulatory role on the enzyme activity; it is promotive below 30 μM and inhibitory at higher concentrations (competitive inhibition with a Ki of 60 μM.
6. D-myo-inositol (1,2,3,4) tetrakisphosphate + H2O => D-myo-inositol (1,2,3) trisphosphate + phosphate (EC 3.1.3.62)
   enzyme: phytase [Vigna radiata], gene not recorded. Note: This enzyme isolated from germinated Phaseolus aureus (Mung bean) cotyledons (but inactive in ungerminated seeds) has myo-inositol hexakisphosphate phosphohydrolase (phytase) activity. The purified enzyme was shown to dephosphorylate phytate by liberating the phosphate at position D-6 first, followed by those at position D-5 then D-4 or D-1 and, finally, D-3. The phosphate at position D-2 is stable showing that this enzyme does not lead to the degradation phytate all the way to myo-inositol but stops at Ins(2)P1 instead. The enzyme has a pH optimum of 7.5 with phytate. Sn-3-glycerophosphocholine was shown to have aregulatory role on the enzyme activity; it is promotive below 30 μM and inhibitory at higher concentrations (competitive inhibition with a Ki of 60 μM.
   follows step 2
7. D-myo-inositol (1,2,3) trisphosphate + H2O => D-myo-inositol (1,2) bisphosphate + phosphate (EC 3.1.3.62)
   enzyme: phytase [Vigna radiata], gene not recorded. Note: This enzyme isolated from germinated Phaseolus aureus (Mung bean) cotyledons (but inactive in ungerminated seeds) has myo-inositol hexakisphosphate phosphohydrolase (phytase) activity. The purified enzyme was shown to dephosphorylate phytate by liberating the phosphate at position D-6 first, followed by those at position D-5 then D-4 or D-1 and, finally, D-3. The phosphate at position D-2 is stable showing that this enzyme does not lead to the degradation phytate all the way to myo-inositol but stops at Ins(2)P1 instead. The enzyme has a pH optimum of 7.5 with phytate. Sn-3-glycerophosphocholine was shown to have aregulatory role on the enzyme activity; it is promotive below 30 μM and inhibitory at higher concentrations (competitive inhibition with a Ki of 60 μM.
8. D-myo-inositol (1,2) bisphosphate + H2O => 1D-myo-inositol 2-phosphate + phosphate (EC 3.1.3.62)
   enzyme: phytase [Vigna radiata], gene not recorded. Note: This enzyme isolated from germinated Phaseolus aureus (Mung bean) cotyledons (but inactive in ungerminated seeds) has myo-inositol hexakisphosphate phosphohydrolase (phytase) activity. The purified enzyme was shown to dephosphorylate phytate by liberating the phosphate at position D-6 first, followed by those at position D-5 then D-4 or D-1 and, finally, D-3. The phosphate at position D-2 is stable showing that this enzyme does not lead to the degradation phytate all the way to myo-inositol but stops at Ins(2)P1 instead. The enzyme has a pH optimum of 7.5 with phytate. Sn-3-glycerophosphocholine was shown to have aregulatory role on the enzyme activity; it is promotive below 30 μM and inhibitory at higher concentrations (competitive inhibition with a Ki of 60 μM.
   enzyme: phytase [Lupinus luteus], gene not recorded; evidence: PMID 12405789, 12405788. Note: A phytase was purified from germinated 4-day-old Lupinus albus seedlings. This monomeric enzyme was shown to dephosphorylate phytate at position 4, thereby producing Ins(1,2,3,5,6)P5. Like many phytases, the enzyme displays substrate inhibition at phytate concentrations >8 mmol.L-1. The enzyme has a pH optimum of 5.0. The purified enzyme is stable over a 3.5-7.5 pH-range but is virtually inactive below pH 3.0 and above pH 8.0. Fe2+ and Fe3+ were shown to reduce phytase activity. This effect was attributed to a lowering of phytate concentrations due to appearance of an iron phytate precipitate. The enzyme is not a metalloenzyme.
   enzyme: phytase [Lupinus luteus], gene not recorded; evidence: PMID 12405789, 12405788. Note: A phytase was purified from germinated 4-day-old Lupinus albus seedlings. This monomeric enzyme was shown to dephosphorylate phytate at position 3, thereby producing Ins(1,2,4,5,6)P5. Like many phytases, the enzyme displays substrate inhibition at phytate concentrations >8 mmol.L-1. The enzyme has a pH optimum of 5.0. The purified enzyme is stable over a 3.5-7.5 pH-range but is virtually inactive below pH 3.0 and above pH 8.0. Fe2+ and Fe3+ were shown to reduce phytase activity. This effect was attributed to a lowering of phytate concentrations due to appearance of an iron phytate precipitate. The enzyme is not a metalloenzyme.
   enzyme: phytase [Vicia faba], gene not recorded; evidence: PMID 12405789, 11368582. Note: A phytase was purified from germinated 4-day-old Vicia faba bean seedlings. This monomeric enzyme was shown to dephosphorylate phytate at position 4, thereby producing Ins(1,2,3,5,6)P5. The enzyme displays substrate inhibition at phytate concentrations >5 mmol.L-1. Fe2+ and Fe3+ were shown to reduce phytase activity. This effect was attributed to a lowering of phytate concentrations due to appearance of an iron phytate precipitate.
   enzyme: phytase [Triticum aestivum], gene not recorded; evidence: PMID 10879469. Note: A phytase (PHY1) was purified from wheat bran of Triticum aestivum [PMID 10879469]. This enzyme was shown to have a high affinity for phytate and a low sensitivity for inhibition by inorganic phosphate. The stability of PHY1 was assessed at 37?C: the activity after 24, 48 and 72 h was about 50, 25 and 10% of 0-h, respectively. Purified PHY1 was shown in vitro to lead to the conversion of phytate to myo-inositol via Ins(1,2,3,5,6)P5. From this compound, further degradation proceeds via two routes: the main route follows Ins(1,2,5,6)P4, Ins(1,2,6)P3 and Ins(1,2)P2, while the minor route follows Ins(1,2,3,6)P4, Ins(1,2,3)P3 and Ins(1,2)P2. An isozyme of PHY1 was characterized (PHY2) which was described to have the same characteristics as PHY1.

This is the pathway phytate degradation II

Identifier: PWY-4781
Pathway class: Phytate Degradation
Expected taxonomic range: Viridiplantae
References: PMID 2829733, 11500558, 15700415, 14568069, 12405789

Summary:
General Information: Phytate (phytic acid) is the most abundant myo-inositol phosphate (hexakisphosphate) in plant cells. Phytate serves as a storage form of myo-inositol, phosphate and mineral nutrients for utilization during seed germination and seedling growth. It is deposited within single-membrane storage organelles referred to as protein bodies and is usually present as mixed complexes with minerals (K+, Mg2+, Ca2+, Fe2+, Zn2+) known as phytin [PMID 11590064, 8744268]. Up to 80% of the total seed phosphorus is stored in phytin [PMID 15700415]. Although phytate is found in large quantities in seeds, it is also present in other plant tissues and organs such as pollen, roots, tuber and turions (for review see [PMID 14568069]). The potential of phytate to form very stable complexes with mineral and proteins confers upon this molecule its notorious antinutritional properties. Humans and monogastric animals lack the hydrolytic phytases in their digestive tract. Therefore, the high concentrations of phytate in food grains and its ability to chelate mineral cations compromise mineral absorption. Undigested phytate in animal waste also contributes to eutrophication and environmental phosphorus pollution [PMID 11590064, 11906835]. The degradation of phytate is achieved by a group of enzymes called phytases which have been mostly studied in microorganisms and plants. Phytases belong to a special class of phosphomonoesterases and are capable of initiating the stepwise release of phosphate from phytate. Phytases are used to reduce the level of phosphate pollution in areas of intensive animal production. Addition of adequate amounts of microbial phytases in animal feed improves the utilization of phosphate from phytate, allowing for a reduction in inorganic phosphate supplementation in the diets for simple-stomached animals. As a result, the fecal phosphate excretion of these animals may be reduced by up to 50%. Finally, phytases can improve the nutritional value of plant-based foods (especially grains) by increasing the availability of the minerals chelated in phytin. This Pathway in Plants: The degradation of phytate into myo-inositol phosphate intermediates and, finally, myo-inositol, is performed by phytases which catalyze the removal of all the phosphate residues of the phytate molecule in a sequential order. Each myo-inositol intermediate is released from the enzyme and may become a substrate for further hydrolysis [PMID 12405789]. Unlike the better characterized phytate degradation pathway from cereals and legumes (see phytate degradation I), which has been confirmed by metabolic profiling as well as enzymatic information, this pathway results mainly from the activity of the Phaseolus vulgaris phytase activity. This enzyme was shown to degrade phytate through the sequential removal of phosphates: D-6 followed by D-5, then D-4 or D-1 and finally D-3.
